microRNA: dre-miR-10a-5p
Species: Danio rerio
Database: miRTarBase
Content: experimentally tested microRNA to target interactions; genes are those of the organism named

Repressed targets with strong evidence (1):
- hoxb3a (homeobox B3a): phenotypic sensor assay; PMID 18167555
